Curated chemical-gene interactions, Comparative Toxicogenomics Database (part 4 of 8)
Organism: Bos taurus

- [CYP1A1 protein affects the susceptibility to the compound] which affects the expression of ITGA1 mRNA (PMID 38834875)
- [CYP1A1 protein affects the susceptibility to the compound] which affects the expression of ITGA7 mRNA (PMID 38834875)
- [CYP1A1 protein affects the susceptibility to the compound] which affects the expression of ITGA8 mRNA (PMID 38834875)
- [CYP1A1 protein affects the susceptibility to the compound] which affects the expression of ITGAV mRNA (PMID 38834875)
- [CYP1A1 protein affects the susceptibility to the compound] which affects the expression of ITIH5 mRNA (PMID 38834875)
- [CYP1A1 protein affects the susceptibility to the compound] which affects the expression of ITPKA mRNA (PMID 38834875)
- [CYP1A1 protein affects the susceptibility to the compound] which affects the expression of ITPKB mRNA (PMID 38834875)
- [CYP1A1 protein affects the susceptibility to the compound] which affects the expression of ITPKC mRNA (PMID 38834875)
- [CYP1A1 protein affects the susceptibility to the compound] which affects the expression of ITPR1 mRNA (PMID 38834875)
- [CYP1A1 protein affects the susceptibility to the compound] which affects the expression of ITPR2 mRNA (PMID 38834875)
- [CYP1A1 protein affects the susceptibility to the compound] which affects the expression of IWS1 mRNA (PMID 38834875)
- [CYP1A1 protein affects the susceptibility to the compound] which affects the expression of JAG2 mRNA (PMID 38834875)
- [CYP1A1 protein affects the susceptibility to the compound] which affects the expression of JAK2 mRNA (PMID 38834875)
- [CYP1A1 protein affects the susceptibility to the compound] which affects the expression of JAM2 mRNA (PMID 38834875)
- [CYP1A1 protein affects the susceptibility to the compound] which affects the expression of JMJD1C mRNA (PMID 38834875)
- [CYP1A1 protein affects the susceptibility to the compound] which affects the expression of JRKL mRNA (PMID 38834875)
- [CYP1A1 protein affects the susceptibility to the compound] which affects the expression of KANK1 mRNA (PMID 38834875)
- [CYP1A1 protein affects the susceptibility to the compound] which affects the expression of KANSL1L mRNA (PMID 38834875)
- [CYP1A1 protein affects the susceptibility to the compound] which affects the expression of KBTBD2 mRNA (PMID 38834875)
- [CYP1A1 protein affects the susceptibility to the compound] which affects the expression of KCNC4 mRNA (PMID 38834875)
- [CYP1A1 protein affects the susceptibility to the compound] which affects the expression of KCNH7 mRNA (PMID 38834875)
- [CYP1A1 protein affects the susceptibility to the compound] which affects the expression of KCNK7 mRNA (PMID 38834875)
- [CYP1A1 protein affects the susceptibility to the compound] which affects the expression of KCNMB1 mRNA (PMID 38834875)
- [CYP1A1 protein affects the susceptibility to the compound] which affects the expression of KCTD11 mRNA (PMID 38834875)
- [CYP1A1 protein affects the susceptibility to the compound] which affects the expression of KCTD15 mRNA (PMID 38834875)
- [CYP1A1 protein affects the susceptibility to the compound] which affects the expression of KDM2A mRNA (PMID 38834875)
- [CYP1A1 protein affects the susceptibility to the compound] which affects the expression of KDM3B mRNA (PMID 38834875)
- [CYP1A1 protein affects the susceptibility to the compound] which affects the expression of KDM4A mRNA (PMID 38834875)
- [CYP1A1 protein affects the susceptibility to the compound] which affects the expression of KHDRBS1 mRNA (PMID 38834875)
- [CYP1A1 protein affects the susceptibility to the compound] which affects the expression of KHSRP mRNA (PMID 38834875)
- [CYP1A1 protein affects the susceptibility to the compound] which affects the expression of KIAA0319L mRNA (PMID 38834875)
- [CYP1A1 protein affects the susceptibility to the compound] which affects the expression of KIAA0586 mRNA (PMID 38834875)
- [CYP1A1 protein affects the susceptibility to the compound] which affects the expression of KIF11 mRNA (PMID 38834875)
- [CYP1A1 protein affects the susceptibility to the compound] which affects the expression of KIF13B mRNA (PMID 38834875)
- [CYP1A1 protein affects the susceptibility to the compound] which affects the expression of KIF14 mRNA (PMID 38834875)
- [CYP1A1 protein affects the susceptibility to the compound] which affects the expression of KIF15 mRNA (PMID 38834875)
- [CYP1A1 protein affects the susceptibility to the compound] which affects the expression of KIF1A mRNA (PMID 38834875)
- [CYP1A1 protein affects the susceptibility to the compound] which affects the expression of KIF1B mRNA (PMID 38834875)
- [CYP1A1 protein affects the susceptibility to the compound] which affects the expression of KIF20B mRNA (PMID 38834875)
- [CYP1A1 protein affects the susceptibility to the compound] which affects the expression of KIF23 mRNA (PMID 38834875)
- [CYP1A1 protein affects the susceptibility to the compound] which affects the expression of KIF27 mRNA (PMID 38834875)
- [CYP1A1 protein affects the susceptibility to the compound] which affects the expression of KIF2A mRNA (PMID 38834875)
- [CYP1A1 protein affects the susceptibility to the compound] which affects the expression of KIF2C mRNA (PMID 38834875)
- [CYP1A1 protein affects the susceptibility to the compound] which affects the expression of KIF3A mRNA (PMID 38834875)
- [CYP1A1 protein affects the susceptibility to the compound] which affects the expression of KIF5B mRNA (PMID 38834875)
- [CYP1A1 protein affects the susceptibility to the compound] which affects the expression of KIF5C mRNA (PMID 38834875)
- [CYP1A1 protein affects the susceptibility to the compound] which affects the expression of KIN mRNA (PMID 38834875)
- [CYP1A1 protein affects the susceptibility to the compound] which affects the expression of KITLG mRNA (PMID 38834875)
- [CYP1A1 protein affects the susceptibility to the compound] which affects the expression of KLF3 mRNA (PMID 38834875)
- [CYP1A1 protein affects the susceptibility to the compound] which affects the expression of KLF6 mRNA (PMID 38834875)
- [CYP1A1 protein affects the susceptibility to the compound] which affects the expression of KLK10 mRNA (PMID 38834875)
- [CYP1A1 protein affects the susceptibility to the compound] which affects the expression of KLRJ1 mRNA (PMID 38834875)
- [CYP1A1 protein affects the susceptibility to the compound] which affects the expression of KMT2A mRNA (PMID 38834875)
- [CYP1A1 protein affects the susceptibility to the compound] which affects the expression of KMT2B mRNA (PMID 38834875)
- [CYP1A1 protein affects the susceptibility to the compound] which affects the expression of KMT2C mRNA (PMID 38834875)
- [CYP1A1 protein affects the susceptibility to the compound] which affects the expression of KMT2E mRNA (PMID 38834875)
- [CYP1A1 protein affects the susceptibility to the compound] which affects the expression of KMT5A mRNA (PMID 38834875)
- [CYP1A1 protein affects the susceptibility to the compound] which affects the expression of KMT5B mRNA (PMID 38834875)
- [CYP1A1 protein affects the susceptibility to the compound] which affects the expression of KNL1 mRNA (PMID 38834875)
- [CYP1A1 protein affects the susceptibility to the compound] which affects the expression of KPNA1 mRNA (PMID 38834875)
- [CYP1A1 protein affects the susceptibility to the compound] which affects the expression of KPNA3 mRNA (PMID 38834875)
- [CYP1A1 protein affects the susceptibility to the compound] which affects the expression of KPNA4 mRNA (PMID 38834875)
- [CYP1A1 protein affects the susceptibility to the compound] which affects the expression of KPNB1 mRNA (PMID 38834875)
- [CYP1A1 protein affects the susceptibility to the compound] which affects the expression of KRAS mRNA (PMID 38834875)
- [CYP1A1 protein affects the susceptibility to the compound] which affects the expression of KRT18 mRNA (PMID 38834875)
- [CYP1A1 protein affects the susceptibility to the compound] which affects the expression of KRT42 mRNA (PMID 38834875)
- [CYP1A1 protein affects the susceptibility to the compound] which affects the expression of KTN1 mRNA (PMID 38834875)
- [CYP1A1 protein affects the susceptibility to the compound] which affects the expression of L1CAM mRNA (PMID 38834875)
- [CYP1A1 protein affects the susceptibility to the compound] which affects the expression of L3MBTL2 mRNA (PMID 38834875)
- [CYP1A1 protein affects the susceptibility to the compound] which affects the expression of LACTB mRNA (PMID 38834875)
- [CYP1A1 protein affects the susceptibility to the compound] which affects the expression of LAMA1 mRNA (PMID 38834875)
- [CYP1A1 protein affects the susceptibility to the compound] which affects the expression of LAMB3 mRNA (PMID 38834875)
- [CYP1A1 protein affects the susceptibility to the compound] which affects the expression of LAMC1 mRNA (PMID 38834875)
- [CYP1A1 protein affects the susceptibility to the compound] which affects the expression of LARGE2 mRNA (PMID 38834875)
- [CYP1A1 protein affects the susceptibility to the compound] which affects the expression of LARP1B mRNA (PMID 38834875)
- [CYP1A1 protein affects the susceptibility to the compound] which affects the expression of LARS1 mRNA (PMID 38834875)
- [CYP1A1 protein affects the susceptibility to the compound] which affects the expression of LAT2 mRNA (PMID 38834875)
- [CYP1A1 protein affects the susceptibility to the compound] which affects the expression of LATS1 mRNA (PMID 38834875)
- [CYP1A1 protein affects the susceptibility to the compound] which affects the expression of LCOR mRNA (PMID 38834875)
- [CYP1A1 protein affects the susceptibility to the compound] which affects the expression of LDHC mRNA (PMID 38834875)
- [CYP1A1 protein affects the susceptibility to the compound] which affects the expression of LEF1 mRNA (PMID 38834875)
- [CYP1A1 protein affects the susceptibility to the compound] which affects the expression of LGI2 mRNA (PMID 38834875)
- [CYP1A1 protein affects the susceptibility to the compound] which affects the expression of LIG3 mRNA (PMID 38834875)
- [CYP1A1 protein affects the susceptibility to the compound] which affects the expression of LIMA1 mRNA (PMID 38834875)
- [CYP1A1 protein affects the susceptibility to the compound] which affects the expression of LIMCH1 mRNA (PMID 38834875)
- [CYP1A1 protein affects the susceptibility to the compound] which affects the expression of LIN9 mRNA (PMID 38834875)
- [CYP1A1 protein affects the susceptibility to the compound] which affects the expression of LIPE mRNA (PMID 38834875)
- [CYP1A1 protein affects the susceptibility to the compound] which affects the expression of LMBRD2 mRNA (PMID 38834875)
- [CYP1A1 protein affects the susceptibility to the compound] which affects the expression of LMCD1 mRNA (PMID 38834875)
- [CYP1A1 protein affects the susceptibility to the compound] which affects the expression of LONRF1 mRNA (PMID 38834875)
- [CYP1A1 protein affects the susceptibility to the compound] which affects the expression of LPGAT1 mRNA (PMID 38834875)
- [CYP1A1 protein affects the susceptibility to the compound] which affects the expression of LPP mRNA (PMID 38834875)
- [CYP1A1 protein affects the susceptibility to the compound] which affects the expression of LRCH3 mRNA (PMID 38834875)
- [CYP1A1 protein affects the susceptibility to the compound] which affects the expression of LRCH4 mRNA (PMID 38834875)
- [CYP1A1 protein affects the susceptibility to the compound] which affects the expression of LRP10 mRNA (PMID 38834875)
- [CYP1A1 protein affects the susceptibility to the compound] which affects the expression of LRP2 mRNA (PMID 38834875)
- [CYP1A1 protein affects the susceptibility to the compound] which affects the expression of LRP5 mRNA (PMID 38834875)
- [CYP1A1 protein affects the susceptibility to the compound] which affects the expression of LRRC41 mRNA (PMID 38834875)
- [CYP1A1 protein affects the susceptibility to the compound] which affects the expression of LRRFIP1 mRNA (PMID 38834875)
- [CYP1A1 protein affects the susceptibility to the compound] which affects the expression of LRRFIP2 mRNA (PMID 38834875)
- [CYP1A1 protein affects the susceptibility to the compound] which affects the expression of LSR mRNA (PMID 38834875)
- [CYP1A1 protein affects the susceptibility to the compound] which affects the expression of LTB4R2 mRNA (PMID 38834875)
- [CYP1A1 protein affects the susceptibility to the compound] which affects the expression of LTB4R mRNA (PMID 38834875)
- [CYP1A1 protein affects the susceptibility to the compound] which affects the expression of LTBP1 mRNA (PMID 38834875)
- [CYP1A1 protein affects the susceptibility to the compound] which affects the expression of LTBP2 mRNA (PMID 38834875)
- [CYP1A1 protein affects the susceptibility to the compound] which affects the expression of LTBP4 mRNA (PMID 38834875)
- [CYP1A1 protein affects the susceptibility to the compound] which affects the expression of LTC4S mRNA (PMID 38834875)
- [CYP1A1 protein affects the susceptibility to the compound] which affects the expression of LTN1 mRNA (PMID 38834875)
- [CYP1A1 protein affects the susceptibility to the compound] which affects the expression of LUZP1 mRNA (PMID 38834875)
- [CYP1A1 protein affects the susceptibility to the compound] which affects the expression of LY6G6C mRNA (PMID 38834875)
- [CYP1A1 protein affects the susceptibility to the compound] which affects the expression of LY6G6E mRNA (PMID 38834875)
- [CYP1A1 protein affects the susceptibility to the compound] which affects the expression of LYRM2 mRNA (PMID 38834875)
- [CYP1A1 protein affects the susceptibility to the compound] which affects the expression of LYSMD3 mRNA (PMID 38834875)
- [CYP1A1 protein affects the susceptibility to the compound] which affects the expression of LZIC mRNA (PMID 38834875)
- [CYP1A1 protein affects the susceptibility to the compound] which affects the expression of LZTS3 mRNA (PMID 38834875)
- [CYP1A1 protein affects the susceptibility to the compound] which affects the expression of MAB21L4 mRNA (PMID 38834875)
- [CYP1A1 protein affects the susceptibility to the compound] which affects the expression of MACF1 mRNA (PMID 38834875)
- [CYP1A1 protein affects the susceptibility to the compound] which affects the expression of MAFG mRNA (PMID 38834875)
- [CYP1A1 protein affects the susceptibility to the compound] which affects the expression of MAGED2 mRNA (PMID 38834875)
- [CYP1A1 protein affects the susceptibility to the compound] which affects the expression of MAK16 mRNA (PMID 38834875)
- [CYP1A1 protein affects the susceptibility to the compound] which affects the expression of MALT1 mRNA (PMID 38834875)
- [CYP1A1 protein affects the susceptibility to the compound] which affects the expression of MAMDC2 mRNA (PMID 38834875)
- [CYP1A1 protein affects the susceptibility to the compound] which affects the expression of MAN1A1 mRNA (PMID 38834875)
- [CYP1A1 protein affects the susceptibility to the compound] which affects the expression of MAN2B1 mRNA (PMID 38834875)
- [CYP1A1 protein affects the susceptibility to the compound] which affects the expression of MAOA mRNA (PMID 38834875)
- [CYP1A1 protein affects the susceptibility to the compound] which affects the expression of MAP3K1 mRNA (PMID 38834875)
- [CYP1A1 protein affects the susceptibility to the compound] which affects the expression of MAP3K20 mRNA (PMID 38834875)
- [CYP1A1 protein affects the susceptibility to the compound] which affects the expression of MAP3K2 mRNA (PMID 38834875)
- [CYP1A1 protein affects the susceptibility to the compound] which affects the expression of MAP4K2 mRNA (PMID 38834875)
- [CYP1A1 protein affects the susceptibility to the compound] which affects the expression of MAP4K5 mRNA (PMID 38834875)
- [CYP1A1 protein affects the susceptibility to the compound] which affects the expression of MAP4 mRNA (PMID 38834875)
- [CYP1A1 protein affects the susceptibility to the compound] which affects the expression of MAP7D3 mRNA (PMID 38834875)
- [CYP1A1 protein affects the susceptibility to the compound] which affects the expression of MAPK11 mRNA (PMID 38834875)
- [CYP1A1 protein affects the susceptibility to the compound] which affects the expression of MAPK11 protein (PMID 38834875)
- [CYP1A1 protein affects the susceptibility to the compound] which affects the expression of MAPK6 mRNA (PMID 38834875)
- [CYP1A1 protein affects the susceptibility to the compound] which affects the expression of MAPKAPK2 mRNA (PMID 38834875)
- [CYP1A1 protein affects the susceptibility to the compound] which affects the expression of MARCHF7 mRNA (PMID 38834875)
- [CYP1A1 protein affects the susceptibility to the compound] which affects the expression of MARCHF8 mRNA (PMID 38834875)
- [CYP1A1 protein affects the susceptibility to the compound] which affects the expression of MARCKS mRNA (PMID 38834875)
- [CYP1A1 protein affects the susceptibility to the compound] which affects the expression of MARK1 mRNA (PMID 38834875)
- [CYP1A1 protein affects the susceptibility to the compound] which affects the expression of MAST4 mRNA (PMID 38834875)
- [CYP1A1 protein affects the susceptibility to the compound] which affects the expression of MATR3 mRNA (PMID 38834875)
- [CYP1A1 protein affects the susceptibility to the compound] which affects the expression of MBNL1 mRNA (PMID 38834875)
- [CYP1A1 protein affects the susceptibility to the compound] which affects the expression of MBNL3 mRNA (PMID 38834875)
- [CYP1A1 protein affects the susceptibility to the compound] which affects the expression of MBOAT1 mRNA (PMID 38834875)
- [CYP1A1 protein affects the susceptibility to the compound] which affects the expression of MBTD1 mRNA (PMID 38834875)
- [CYP1A1 protein affects the susceptibility to the compound] which affects the expression of MCM10 mRNA (PMID 38834875)
- [CYP1A1 protein affects the susceptibility to the compound] which affects the expression of MCRIP1 mRNA (PMID 38834875)
- [CYP1A1 protein affects the susceptibility to the compound] which affects the expression of MCU mRNA (PMID 38834875)
- [CYP1A1 protein affects the susceptibility to the compound] which affects the expression of MDC1 mRNA (PMID 38834875)
- [CYP1A1 protein affects the susceptibility to the compound] which affects the expression of MDN1 mRNA (PMID 38834875)
- [CYP1A1 protein affects the susceptibility to the compound] which affects the expression of MEA1 mRNA (PMID 38834875)
- [CYP1A1 protein affects the susceptibility to the compound] which affects the expression of MEAF6 mRNA (PMID 38834875)
- [CYP1A1 protein affects the susceptibility to the compound] which affects the expression of MED11 mRNA (PMID 38834875)
- [CYP1A1 protein affects the susceptibility to the compound] which affects the expression of MED13 mRNA (PMID 38834875)
- [CYP1A1 protein affects the susceptibility to the compound] which affects the expression of MED1 mRNA (PMID 38834875)
- [CYP1A1 protein affects the susceptibility to the compound] which affects the expression of MED25 mRNA (PMID 38834875)
- [CYP1A1 protein affects the susceptibility to the compound] which affects the expression of MED4 mRNA (PMID 38834875)
- [CYP1A1 protein affects the susceptibility to the compound] which affects the expression of MEDAG mRNA (PMID 38834875)
- [CYP1A1 protein affects the susceptibility to the compound] which affects the expression of MEF2D mRNA (PMID 38834875)
- [CYP1A1 protein affects the susceptibility to the compound] which affects the expression of MERTK mRNA (PMID 38834875)
- [CYP1A1 protein affects the susceptibility to the compound] which affects the expression of MEST mRNA (PMID 38834875)
- [CYP1A1 protein affects the susceptibility to the compound] which affects the expression of METTL15 mRNA (PMID 38834875)
- [CYP1A1 protein affects the susceptibility to the compound] which affects the expression of METTL16 mRNA (PMID 38834875)
- [CYP1A1 protein affects the susceptibility to the compound] which affects the expression of MFAP1 mRNA (PMID 38834875)
- [CYP1A1 protein affects the susceptibility to the compound] which affects the expression of MFAP2 mRNA (PMID 38834875)
- [CYP1A1 protein affects the susceptibility to the compound] which affects the expression of MFGE8 mRNA (PMID 38834875)
- [CYP1A1 protein affects the susceptibility to the compound] which affects the expression of MGAT5B mRNA (PMID 38834875)
- [CYP1A1 protein affects the susceptibility to the compound] which affects the expression of MGST1 mRNA (PMID 38834875)
- [CYP1A1 protein affects the susceptibility to the compound] which affects the expression of MIA3 mRNA (PMID 38834875)
- [CYP1A1 protein affects the susceptibility to the compound] which affects the expression of MICAL3 mRNA (PMID 38834875)
- [CYP1A1 protein affects the susceptibility to the compound] which affects the expression of MIDEAS mRNA (PMID 38834875)
- [CYP1A1 protein affects the susceptibility to the compound] which affects the expression of MIEN1 mRNA (PMID 38834875)
- [CYP1A1 protein affects the susceptibility to the compound] which affects the expression of MIER1 mRNA (PMID 38834875)
- [CYP1A1 protein affects the susceptibility to the compound] which affects the expression of MIER3 mRNA (PMID 38834875)
- [CYP1A1 protein affects the susceptibility to the compound] which affects the expression of MIF mRNA (PMID 38834875)
- [CYP1A1 protein affects the susceptibility to the compound] which affects the expression of MINDY2 mRNA (PMID 38834875)
- [CYP1A1 protein affects the susceptibility to the compound] which affects the expression of MIS12 mRNA (PMID 38834875)
- [CYP1A1 protein affects the susceptibility to the compound] which affects the expression of MIS18BP1 mRNA (PMID 38834875)
- [CYP1A1 protein affects the susceptibility to the compound] which affects the expression of MITD1 mRNA (PMID 38834875)
- [CYP1A1 protein affects the susceptibility to the compound] which affects the expression of MKI67 mRNA (PMID 38834875)
- [CYP1A1 protein affects the susceptibility to the compound] which affects the expression of MLLT10 mRNA (PMID 38834875)
- [CYP1A1 protein affects the susceptibility to the compound] which affects the expression of MLXIPL mRNA (PMID 38834875)
- [CYP1A1 protein affects the susceptibility to the compound] which affects the expression of MMP1 mRNA (PMID 38834875)
- [CYP1A1 protein affects the susceptibility to the compound] which affects the expression of MMP23 mRNA (PMID 38834875)
- [CYP1A1 protein affects the susceptibility to the compound] which affects the expression of MMP2 mRNA (PMID 38834875)
- [CYP1A1 protein affects the susceptibility to the compound] which affects the expression of MOB2 mRNA (PMID 38834875)
- [CYP1A1 protein affects the susceptibility to the compound] which affects the expression of MOGS mRNA (PMID 38834875)
- [CYP1A1 protein affects the susceptibility to the compound] which affects the expression of MORC3 mRNA (PMID 38834875)
- [CYP1A1 protein affects the susceptibility to the compound] which affects the expression of MOV10 mRNA (PMID 38834875)
- [CYP1A1 protein affects the susceptibility to the compound] which affects the expression of MPHOSPH10 mRNA (PMID 38834875)
- [CYP1A1 protein affects the susceptibility to the compound] which affects the expression of MPZL2 mRNA (PMID 38834875)
- [CYP1A1 protein affects the susceptibility to the compound] which affects the expression of MRPL2 mRNA (PMID 38834875)
- [CYP1A1 protein affects the susceptibility to the compound] which affects the expression of MSANTD3 mRNA (PMID 38834875)
- [CYP1A1 protein affects the susceptibility to the compound] which affects the expression of MSL1 mRNA (PMID 38834875)
- [CYP1A1 protein affects the susceptibility to the compound] which affects the expression of MSL2 mRNA (PMID 38834875)
- [CYP1A1 protein affects the susceptibility to the compound] which affects the expression of MTA2 mRNA (PMID 38834875)
- [CYP1A1 protein affects the susceptibility to the compound] which affects the expression of MTA3 mRNA (PMID 38834875)
- [CYP1A1 protein affects the susceptibility to the compound] which affects the expression of MTF2 mRNA (PMID 38834875)
- [CYP1A1 protein affects the susceptibility to the compound] which affects the expression of MTMR12 mRNA (PMID 38834875)
- [CYP1A1 protein affects the susceptibility to the compound] which affects the expression of MTOR mRNA (PMID 38834875)
- [CYP1A1 protein affects the susceptibility to the compound] which affects the expression of MTPN mRNA (PMID 38834875)
- [CYP1A1 protein affects the susceptibility to the compound] which affects the expression of MTRR mRNA (PMID 38834875)
- [CYP1A1 protein affects the susceptibility to the compound] which affects the expression of MTUS1 mRNA (PMID 38834875)
- [CYP1A1 protein affects the susceptibility to the compound] which affects the expression of MUTYH mRNA (PMID 38834875)
- [CYP1A1 protein affects the susceptibility to the compound] which affects the expression of MVB12B mRNA (PMID 38834875)
- [CYP1A1 protein affects the susceptibility to the compound] which affects the expression of MXRA5 mRNA (PMID 38834875)
- [CYP1A1 protein affects the susceptibility to the compound] which affects the expression of MYADM mRNA (PMID 38834875)
- [CYP1A1 protein affects the susceptibility to the compound] which affects the expression of MYBBP1A mRNA (PMID 38834875)
- [CYP1A1 protein affects the susceptibility to the compound] which affects the expression of MYBL1 mRNA (PMID 38834875)
- [CYP1A1 protein affects the susceptibility to the compound] which affects the expression of MYDGF mRNA (PMID 38834875)
- [CYP1A1 protein affects the susceptibility to the compound] which affects the expression of MYEF2 mRNA (PMID 38834875)
- [CYP1A1 protein affects the susceptibility to the compound] which affects the expression of MYH10 mRNA (PMID 38834875)
- [CYP1A1 protein affects the susceptibility to the compound] which affects the expression of MYO18A mRNA (PMID 38834875)
- [CYP1A1 protein affects the susceptibility to the compound] which affects the expression of MYO1C mRNA (PMID 38834875)
- [CYP1A1 protein affects the susceptibility to the compound] which affects the expression of MYO1E mRNA (PMID 38834875)
- [CYP1A1 protein affects the susceptibility to the compound] which affects the expression of MYO5A mRNA (PMID 38834875)
- [CYP1A1 protein affects the susceptibility to the compound] which affects the expression of MYO5B mRNA (PMID 38834875)
- [CYP1A1 protein affects the susceptibility to the compound] which affects the expression of MYOF mRNA (PMID 38834875)
- [CYP1A1 protein affects the susceptibility to the compound] which affects the expression of MYOZ2 mRNA (PMID 38834875)
- [CYP1A1 protein affects the susceptibility to the compound] which affects the expression of N4BP1 mRNA (PMID 38834875)
- [CYP1A1 protein affects the susceptibility to the compound] which affects the expression of N4BP2L2 mRNA (PMID 38834875)
- [CYP1A1 protein affects the susceptibility to the compound] which affects the expression of N4BP2 mRNA (PMID 38834875)
- [CYP1A1 protein affects the susceptibility to the compound] which affects the expression of NAA16 mRNA (PMID 38834875)
- [CYP1A1 protein affects the susceptibility to the compound] which affects the expression of NARF mRNA (PMID 38834875)
- [CYP1A1 protein affects the susceptibility to the compound] which affects the expression of NARS1 mRNA (PMID 38834875)
- [CYP1A1 protein affects the susceptibility to the compound] which affects the expression of NBL1 mRNA (PMID 38834875)
- [CYP1A1 protein affects the susceptibility to the compound] which affects the expression of NCAN mRNA (PMID 38834875)
- [CYP1A1 protein affects the susceptibility to the compound] which affects the expression of NCBP2AS2 mRNA (PMID 38834875)
- [CYP1A1 protein affects the susceptibility to the compound] which affects the expression of NCKAP1 mRNA (PMID 38834875)
- [CYP1A1 protein affects the susceptibility to the compound] which affects the expression of NCL mRNA (PMID 38834875)
- [CYP1A1 protein affects the susceptibility to the compound] which affects the expression of NCOA7 mRNA (PMID 38834875)
- [CYP1A1 protein affects the susceptibility to the compound] which affects the expression of NCR3LG1 mRNA (PMID 38834875)
- [CYP1A1 protein affects the susceptibility to the compound] which affects the expression of ND1 mRNA (PMID 38834875)
- [CYP1A1 protein affects the susceptibility to the compound] which affects the expression of ND4 mRNA (PMID 38834875)
- [CYP1A1 protein affects the susceptibility to the compound] which affects the expression of NDRG1 mRNA (PMID 38834875)
- [CYP1A1 protein affects the susceptibility to the compound] which affects the expression of NDUFAF2 mRNA (PMID 38834875)
- [CYP1A1 protein affects the susceptibility to the compound] which affects the expression of NDUFAF6 mRNA (PMID 38834875)
- [CYP1A1 protein affects the susceptibility to the compound] which affects the expression of NECTIN3 mRNA (PMID 38834875)
- [CYP1A1 protein affects the susceptibility to the compound] which affects the expression of NECTIN4 mRNA (PMID 38834875)
- [CYP1A1 protein affects the susceptibility to the compound] which affects the expression of NEDD4 mRNA (PMID 38834875)
- [CYP1A1 protein affects the susceptibility to the compound] which affects the expression of NEK1 mRNA (PMID 38834875)

Compound: Aflatoxin B1 (MeSH D016604)
